Relations between molecules in a Homo sapiens pathway from NCI Pathway Interaction Database (part 2 of 3).
The pairs below are inferred automatically from reactions and complexes. Any citations are for those, not for the pair itself.

- Each of LAT, LCP2 changes the state of PRKCE [PMID 1708307, 7612269, 7737351, 8034732, 8125934, 8316840 and 28 more]; PRKCG [PMID 1708307, 8125934, 8316840, 8319594, 8903320, 9115251 and 17 more]; PRKCH [PMID 1708307, 8125934, 8316840, 8319594, 8903320, 9115251 and 15 more]; PRKCQ [PMID 1708307, 3919143, 7612269, 8034732, 8125934, 8316840 and 30 more]; PRRT2 [PMID 1708307, 8125934, 8316840, 8903320, 9115251, 9398617 and 16 more]; RAC1 [PMID 1652056, 7627555, 7982920, 8052307, 8990121, 9029085 and 84 more]; RASGRP1 [PMID 1708307, 7612269, 8034732, 8125934, 8316840, 8903320 and 24 more]; RASGRP2 [PMID 1708307, 7612269, 8034732, 8125934, 8316840, 8903320 and 24 more]; RRAS [PMID 1708307, 8125934, 8316840, 8903320, 9115251, 9228027 and 23 more]; SGK1 [PMID 1652056, 7982920, 8052307, 9029085, 9307042, 9593664 and 25 more]; TRPC3 [PMID 1708307, 7612269, 8034732, 8125934, 8316840, 8903320 and 22 more]; VAV2 [PMID 1652056, 7982920, 8052307, 9029085, 9307042, 9438848 and 25 more]; WASF2 [PMID 1652056, 7982920, 8052307, 9029085, 9307042, 9593664 and 34 more].
- LCK changes the state of ABI1 [PMID 1374684, 1381348, 1652056, 2466336, 2833705, 7543144 and 163 more]; ABI2, WASF1 [PMID 1374684, 1381348, 1652056, 2466336, 2833705, 7543144 and 151 more]; ADAP1 [PMID 1652056, 7982920, 8052307, 9029085, 9307042, 9593664 and 24 more]; AKT1 [PMID 1374684, 1381348, 1652056, 2466336, 2833705, 7543144 and 186 more]; AKT2 [PMID 1374684, 1381348, 1652056, 2466336, 2833705, 7543144 and 152 more]; AKT3 [PMID 1374684, 1381348, 1652056, 2466336, 2833705, 7543144 and 147 more]; APC, ARHGEF4 [PMID 1652056, 7982920, 8052307, 9029085, 9307042, 9593664 and 24 more]; ARAP3 [PMID 1652056, 7982920, 8052307, 9029085, 9307042, 9593664 and 24 more]; ARF6 [PMID 1652056, 7982920, 8052307, 9029085, 9307042, 9593664 and 27 more]; ARFGAP1 [PMID 1708307, 8125934, 8316840, 8903320, 9115251, 9388229 and 14 more]; BRK1, CYFIP2, NCKAP1, WASF2 [PMID 1374684, 1381348, 1652056, 2466336, 2833705, 7543144 and 159 more]; BTK [PMID 1374684, 1381348, 1652056, 1708307, 2466336, 2833705 and 166 more]; CALM1, CALM2, CALM3 [PMID 1708307, 1883394, 8125934, 8316840, 8903320, 9115251 and 31 more]; CHN2 [PMID 1708307, 8125934, 8316840, 8903320, 9115251, 9398617 and 17 more]; CYTH1 [PMID 1652056, 7982920, 8052307, 9029085, 9072969, 9307042 and 25 more]; CYTH2 [PMID 1652056, 7982920, 8052307, 9029085, 9072969, 9307042 and 27 more]; CYTH3 [PMID 1652056, 7982920, 8052307, 9029085, 9072969, 9307042 and 28 more]; DOK1 [PMID 1652056, 7982920, 8052307, 9029085, 9307042, 9593664 and 26 more]; EPS8 [PMID 1652056, 7982920, 8052307, 9029085, 9307042, 9593664 and 29 more]; GAB1 [PMID 1374684, 1381348, 1652056, 2466336, 2833705, 7543144 and 147 more]; GSN [PMID 1652056, 7982920, 8052307, 8744948, 9029085, 9307042 and 24 more]; HRAS [PMID 1379346, 1460037, 1532814, 1549362, 1652056, 1708307 and 110 more]; ITK [PMID 1374684, 1381348, 1652056, 2466336, 2833705, 7524075 and 162 more]; KRAS [PMID 1460037, 1532814, 1708307, 8125934, 8316840, 8903320 and 21 more]; MAPK1 [PMID 1330321, 1883394, 7499846, 7898932, 7992057, 8125934 and 85 more]; MAPK3 [PMID 1330321, 1883394, 7898932, 7992057, 8125934, 8223433 and 84 more]; MTOR [PMID 1652056, 7982920, 8052307, 9029085, 9307042, 9593664 and 27 more]; NFATC2 [PMID 1708307, 1883394, 8125934, 8316840, 8903320, 9115251 and 32 more]; NRAS [PMID 1379346, 1460037, 1532814, 1708307, 8125934, 8316840 and 29 more]; PDPK1 [PMID 1374684, 1381348, 1652056, 2466336, 2833705, 7543144 and 146 more].
- LCK changes the state of PIK3CA [PMID 1652056, 7544353, 7629060, 7982920, 8034624, 8034711 and 38 more]; PRKCA [PMID 1708307, 1883394, 8125934, 8316840, 8319594, 8486706 and 37 more]; PRKCB [PMID 1708307, 1883394, 7737351, 8125934, 8316840, 8319594 and 34 more]; PRKCD [PMID 1708307, 1883394, 7935392, 8125934, 8316840, 8319594 and 38 more]; PRKCE [PMID 1708307, 7737351, 8125934, 8316840, 8319594, 8486706 and 20 more]; PRKCG [PMID 1708307, 1883394, 8125934, 8316840, 8319594, 8903320 and 31 more]; PRKCH [PMID 1708307, 8125934, 8316840, 8319594, 8903320, 9115251 and 14 more]; PRKCQ [PMID 1708307, 3919143, 8125934, 8316840, 8319594, 8903320 and 24 more]; PRRT2 [PMID 1708307, 1883394, 8125934, 8316840, 8903320, 9115251 and 30 more]; RAC1 [PMID 1374684, 1381348, 1652056, 2466336, 2833705, 7543144 and 207 more]; RASGRP1 [PMID 1708307, 8125934, 8316840, 8903320, 9115251, 9398617 and 15 more]; RASGRP2 [PMID 1708307, 1883394, 8125934, 8316840, 8903320, 9115251 and 30 more]; RRAS [PMID 1708307, 7997267, 8125934, 8316840, 8903320, 9032297 and 26 more]; SGK1 [PMID 1652056, 7982920, 8052307, 9029085, 9307042, 9593664 and 25 more]; SOS1 [PMID 1374684, 1381348, 1652056, 1708307, 2466336, 2833705 and 177 more]; TRPC3 [PMID 1708307, 8125934, 8316840, 8903320, 9115251, 9398617 and 14 more]; VAV2 [PMID 1374684, 1381348, 1652056, 1708307, 2466336, 2833705 and 163 more].
- LCP2 changes the state of ABI1 [PMID 1652056, 7982920, 8052307, 9029085, 9307042, 9593664 and 38 more]; ABI2, WASF1 [PMID 1652056, 7982920, 8052307, 9029085, 9307042, 9593664 and 25 more]; ADAP1 [PMID 1652056, 7982920, 8052307, 9029085, 9307042, 9593664 and 24 more]; AKT1 [PMID 1652056, 7637810, 7982920, 8052307, 8524413, 8617294 and 63 more]; AKT2, AKT3 [PMID 1652056, 7982920, 8052307, 9029085, 9307042, 9512493 and 24 more]; APC, ARHGEF4 [PMID 1652056, 7982920, 8052307, 9029085, 9307042, 9593664 and 24 more]; ARAP3 [PMID 1652056, 7982920, 8052307, 9029085, 9307042, 9593664 and 24 more]; ARF6 [PMID 1652056, 7982920, 8052307, 9029085, 9307042, 9593664 and 27 more]; ARFGAP1 [PMID 1708307, 8125934, 8316840, 8903320, 9115251, 9388229 and 15 more]; BRK1, CYFIP2, NCKAP1 [PMID 1652056, 7982920, 8052307, 9029085, 9307042, 9593664 and 35 more]; BTK, ITK [PMID 1652056, 7518558, 7982920, 8052307, 8629002, 8630736 and 29 more]; CALM1, CALM2, CALM3 [PMID 1708307, 8125934, 8316840, 8903320, 9115251, 9398617 and 17 more]; CHN2 [PMID 1708307, 8125934, 8316840, 8903320, 9115251, 9398617 and 15 more]; CYTH1 [PMID 1652056, 7982920, 8052307, 9029085, 9072969, 9307042 and 25 more]; CYTH2 [PMID 1652056, 7982920, 8052307, 9029085, 9072969, 9307042 and 27 more]; CYTH3 [PMID 1652056, 7982920, 8052307, 9029085, 9072969, 9307042 and 28 more]; DOK1 [PMID 1652056, 7982920, 8052307, 9029085, 9307042, 9593664 and 25 more]; EPS8, SOS1 [PMID 1652056, 7982920, 8052307, 9029085, 9307042, 9593664 and 29 more]; GAB1 [PMID 1652056, 7982920, 8052307, 9029085, 9307042, 9593664 and 28 more]; GSN [PMID 1652056, 7982920, 8052307, 8744948, 9029085, 9307042 and 24 more]; HRAS [PMID 1379346, 1549362, 1652056, 1708307, 2116237, 2121370 and 106 more]; KRAS [PMID 1708307, 8125934, 8316840, 8903320, 9115251, 9398617 and 17 more]; MTOR [PMID 1652056, 7982920, 8052307, 9029085, 9307042, 9593664 and 27 more]; NFATC2 [PMID 1708307, 8125934, 8316840, 8903320, 9115251, 9398617 and 15 more]; NRAS [PMID 1379346, 1708307, 8125934, 8316840, 8903320, 9115251 and 25 more]; PDPK1 [PMID 1652056, 7982920, 8052307, 9029085, 9307042, 9593664 and 25 more]; PIK3CA [PMID 1652056, 7982920, 8052307, 9029085, 9307042, 9593664 and 23 more]; PRKCA [PMID 1708307, 7612269, 8034732, 8125934, 8316840, 8319594 and 29 more]; PRKCB [PMID 1708307, 7612269, 8034732, 8125934, 8316840, 8319594 and 23 more]; PRKCD [PMID 1708307, 7499357, 7612269, 7935392, 8034732, 8125934 and 37 more].
- LYN changes the state of ARFGAP1 [PMID 1319997, 1708307, 2558572, 3144974, 8125934, 8316840 and 21 more]; CALM1, CALM2, CALM3 [PMID 1319997, 1708307, 2558572, 3144974, 8125934, 8316840 and 23 more]; CHN2 [PMID 1319997, 1708307, 2558572, 3144974, 8125934, 8316840 and 21 more]; HRAS [PMID 1319997, 1371879, 1377053, 1379346, 1569084, 1708307 and 150 more]; KRAS [PMID 1319997, 1371879, 1377053, 1569084, 1708307, 1721591 and 130 more]; NFATC2 [PMID 1319997, 1708307, 2558572, 3144974, 8125934, 8316840 and 21 more]; NRAS [PMID 1319997, 1371879, 1377053, 1379346, 1569084, 1708307 and 134 more]; PRKCA [PMID 1319997, 1334462, 1708307, 2196173, 2558572, 3144974 and 38 more]; PRKCB [PMID 1319997, 1334462, 1708307, 2196173, 2558572, 3144974 and 32 more]; PRKCD [PMID 1319997, 1334462, 1708307, 2196173, 2558572, 3144974 and 47 more]; PRKCE [PMID 1319997, 1334462, 1708307, 2196173, 2558572, 3144974 and 37 more]; PRKCG [PMID 1319997, 1708307, 2558572, 3144974, 8125934, 8316840 and 23 more]; PRKCH [PMID 1319997, 1708307, 2558572, 3144974, 8125934, 8316840 and 21 more]; PRKCQ [PMID 1319997, 1334462, 1708307, 2196173, 2558572, 3144974 and 39 more]; PRRT2 [PMID 1319997, 1708307, 2558572, 3144974, 8125934, 8316840 and 22 more]; RASGRP1 [PMID 1319997, 1334462, 1708307, 2196173, 2558572, 3144974 and 33 more]; RASGRP2 [PMID 1319997, 1334462, 1708307, 2196173, 2558572, 3144974 and 33 more]; RRAS [PMID 1319997, 1708307, 2558572, 3144974, 8125934, 8316840 and 29 more]; TRPC3 [PMID 1319997, 1334462, 1708307, 2196173, 2558572, 3144974 and 31 more].
- NRAS changes the state of ABI1 [PMID 1652056, 7982920, 8052307, 9029085, 9307042, 9593664 and 38 more]; ABI2, WASF1 [PMID 1652056, 7982920, 8052307, 9029085, 9307042, 9593664 and 25 more]; ADAP1 [PMID 1652056, 7982920, 8052307, 9029085, 9307042, 9593664 and 24 more]; AKT1 [PMID 1652056, 7637810, 7982920, 8052307, 8524413, 8617294 and 63 more]; AKT2, AKT3 [PMID 1652056, 7982920, 8052307, 9029085, 9307042, 9512493 and 24 more]; APC, ARHGEF4 [PMID 1652056, 7982920, 8052307, 9029085, 9307042, 9593664 and 24 more]; ARAP3 [PMID 1652056, 7982920, 8052307, 9029085, 9307042, 9593664 and 24 more]; ARF6 [PMID 1652056, 7982920, 8052307, 9029085, 9307042, 9593664 and 27 more]; BRK1, CYFIP2, NCKAP1 [PMID 1652056, 7982920, 8052307, 9029085, 9307042, 9593664 and 35 more]; BTK, ITK [PMID 1652056, 7982920, 8052307, 9029085, 9307042, 9326591 and 24 more]; CYTH1 [PMID 1652056, 7982920, 8052307, 9029085, 9072969, 9307042 and 25 more]; CYTH2 [PMID 1652056, 7982920, 8052307, 9029085, 9072969, 9307042 and 27 more]; CYTH3 [PMID 1652056, 7982920, 8052307, 9029085, 9072969, 9307042 and 28 more]; DOK1 [PMID 1652056, 7982920, 8052307, 9029085, 9307042, 9593664 and 25 more]; EPS8, SOS1 [PMID 1652056, 7982920, 8052307, 9029085, 9307042, 9593664 and 29 more]; GAB1 [PMID 1652056, 7982920, 8052307, 9029085, 9307042, 9593664 and 28 more]; GSN [PMID 1652056, 7982920, 8052307, 8744948, 9029085, 9307042 and 24 more]; HRAS [PMID 1549362, 1652056, 2116237, 2121370, 2833817, 7637787 and 55 more]; MTOR [PMID 1652056, 7982920, 8052307, 9029085, 9307042, 9593664 and 27 more]; PDPK1 [PMID 1652056, 7982920, 8052307, 9029085, 9307042, 9593664 and 25 more]; PIK3CA [PMID 1652056, 7982920, 8052307, 9029085, 9307042, 9593664 and 23 more]; RAC1 [PMID 1652056, 7627555, 7982920, 8052307, 9029085, 9307042 and 67 more]; SGK1 [PMID 1652056, 7982920, 8052307, 9029085, 9307042, 9593664 and 25 more]; VAV2 [PMID 1652056, 7982920, 8052307, 9029085, 9307042, 9438848 and 25 more]; WASF2 [PMID 1652056, 7982920, 8052307, 9029085, 9307042, 9593664 and 34 more].
- PDGFB changes the state of ABI1 [PMID 1374684, 1381348, 1652056, 2466336, 2833705, 7543144 and 163 more]; ABI2, WASF1 [PMID 1374684, 1381348, 1652056, 2466336, 2833705, 7543144 and 151 more]; ADAP1 [PMID 1652056, 7982920, 8052307, 9029085, 9307042, 9593664 and 24 more]; AKT1 [PMID 1374684, 1381348, 1652056, 2466336, 2833705, 7543144 and 185 more]; AKT2 [PMID 1374684, 1381348, 1652056, 2466336, 2833705, 7543144 and 149 more]; AKT3 [PMID 1374684, 1381348, 1652056, 2466336, 2833705, 7543144 and 144 more]; APC, ARHGEF4 [PMID 1652056, 7982920, 8052307, 9029085, 9307042, 9593664 and 24 more]; ARAP3 [PMID 1652056, 7982920, 8052307, 9029085, 9307042, 9593664 and 24 more]; ARF6 [PMID 1652056, 7982920, 8052307, 9029085, 9307042, 9593664 and 27 more]; ARFGAP1 [PMID 1708307, 8125934, 8316840, 8903320, 9115251, 9388229 and 14 more]; BRK1, CYFIP2, NCKAP1, WASF2 [PMID 1374684, 1381348, 1652056, 2466336, 2833705, 7543144 and 159 more]; BTK [PMID 1374684, 1381348, 1652056, 2466336, 2833705, 7543144 and 159 more]; CALM1 [PMID 1708307, 8125934, 8316840, 8903320, 9115251, 9398617 and 19 more]; CALM2, CALM3 [PMID 1708307, 8125934, 8316840, 8903320, 9115251, 9398617 and 16 more]; CHN2 [PMID 1708307, 8125934, 8316840, 8903320, 9115251, 9398617 and 14 more]; CYTH1 [PMID 1652056, 7982920, 8052307, 9029085, 9072969, 9307042 and 25 more]; CYTH2 [PMID 1652056, 7982920, 8052307, 9029085, 9072969, 9307042 and 27 more]; CYTH3 [PMID 1652056, 7982920, 8052307, 9029085, 9072969, 9307042 and 28 more]; DOK1 [PMID 1652056, 7982920, 8052307, 9029085, 9307042, 9593664 and 26 more]; EPS8 [PMID 1652056, 7982920, 8052307, 9029085, 9307042, 9593664 and 29 more]; GAB1 [PMID 1374684, 1381348, 1652056, 2466336, 2833705, 7543144 and 147 more]; GSN [PMID 1652056, 7982920, 8052307, 8744948, 9029085, 9307042 and 24 more]; HRAS [PMID 1371879, 1377053, 1379346, 1549362, 1569084, 1652056 and 212 more]; ITK [PMID 1374684, 1381348, 1652056, 2466336, 2833705, 7543144 and 147 more]; KRAS [PMID 1371879, 1377053, 1569084, 1708307, 1721591, 1898771 and 128 more]; MTOR [PMID 1652056, 7982920, 8052307, 9029085, 9307042, 9593664 and 27 more]; NFATC2 [PMID 1708307, 8125934, 8316840, 8903320, 9115251, 9398617 and 14 more]; NRAS [PMID 1371879, 1377053, 1379346, 1569084, 1708307, 1721591 and 136 more]; PDPK1 [PMID 1374684, 1381348, 1652056, 2466336, 2833705, 7543144 and 146 more]; PIK3CA [PMID 1652056, 7637810, 7982920, 8052307, 8086421, 8090789 and 32 more].
- PDGFB changes the state of PRKCA [PMID 1708307, 8125934, 8316840, 8319594, 8486706, 8903320 and 22 more]; PRKCB, PRKCG [PMID 1708307, 8125934, 8316840, 8319594, 8903320, 9115251 and 16 more]; PRKCD [PMID 1708307, 7935392, 8125934, 8316840, 8319594, 8903320 and 20 more]; PRKCE [PMID 1708307, 7737351, 8125934, 8316840, 8319594, 8486706 and 20 more]; PRKCH [PMID 1708307, 8125934, 8316840, 8319594, 8903320, 9115251 and 14 more]; PRKCQ [PMID 1708307, 3919143, 8125934, 8316840, 8319594, 8903320 and 20 more]; PRRT2 [PMID 1708307, 8125934, 8316840, 8903320, 9115251, 9398617 and 15 more]; RAC1 [PMID 1374684, 1381348, 1652056, 2466336, 2833705, 7543144 and 254 more]; RASGRP1 [PMID 1708307, 8125934, 8316840, 8903320, 9115251, 9398617 and 15 more]; RASGRP2 [PMID 1708307, 8125934, 8316840, 8903320, 9115251, 9398617 and 15 more]; RRAS [PMID 1708307, 8125934, 8316840, 8903320, 9115251, 9228027 and 22 more]; SGK1 [PMID 1652056, 7982920, 8052307, 9029085, 9307042, 9593664 and 25 more]; SOS1 [PMID 1374684, 1381348, 1652056, 2466336, 2833705, 7543144 and 167 more]; TRPC3 [PMID 1708307, 8125934, 8316840, 8903320, 9115251, 9398617 and 14 more]; VAV2 [PMID 1374684, 1381348, 1652056, 2466336, 2833705, 7543144 and 155 more].
- PDGFRB changes the state of ABI1 [PMID 1374684, 1381348, 1652056, 2466336, 2833705, 7543144 and 163 more]; ABI2, WASF1 [PMID 1374684, 1381348, 1652056, 2466336, 2833705, 7543144 and 151 more]; ADAP1 [PMID 1652056, 7982920, 8052307, 9029085, 9307042, 9593664 and 24 more]; AKT1 [PMID 1374684, 1381348, 1652056, 2466336, 2833705, 7543144 and 188 more]; AKT2 [PMID 1374684, 1381348, 1652056, 2466336, 2833705, 7543144 and 152 more]; AKT3 [PMID 1374684, 1381348, 1652056, 2466336, 2833705, 7543144 and 147 more]; APC, ARHGEF4 [PMID 1652056, 7982920, 8052307, 9029085, 9307042, 9593664 and 24 more]; ARAP3 [PMID 1652056, 7982920, 8052307, 9029085, 9307042, 9593664 and 24 more]; ARF6 [PMID 1652056, 7982920, 8052307, 9029085, 9307042, 9593664 and 27 more]; ARFGAP1 [PMID 1708307, 8125934, 8316840, 8903320, 9115251, 9388229 and 14 more]; BRK1, CYFIP2, NCKAP1, WASF2 [PMID 1374684, 1381348, 1652056, 2466336, 2833705, 7543144 and 159 more]; BTK [PMID 1374684, 1381348, 1652056, 2466336, 2833705, 7543144 and 159 more]; CALM1, CALM2, CALM3 [PMID 1708307, 8125934, 8316840, 8903320, 9115251, 9398617 and 16 more]; CHN2 [PMID 1708307, 8125934, 8316840, 8903320, 9115251, 9398617 and 14 more]; CYTH1 [PMID 1652056, 7982920, 8052307, 9029085, 9072969, 9307042 and 25 more]; CYTH2 [PMID 1652056, 7982920, 8052307, 9029085, 9072969, 9307042 and 27 more]; CYTH3 [PMID 1652056, 7982920, 8052307, 9029085, 9072969, 9307042 and 28 more]; DOK1 [PMID 1652056, 7982920, 8052307, 9029085, 9307042, 9593664 and 26 more]; EPS8 [PMID 1652056, 7982920, 8052307, 9029085, 9307042, 9593664 and 29 more]; GAB1 [PMID 1374684, 1381348, 1652056, 2466336, 2833705, 7543144 and 147 more]; GSN [PMID 1652056, 7982920, 8052307, 8744948, 9029085, 9307042 and 24 more]; HRAS [PMID 1371879, 1377053, 1379346, 1549362, 1569084, 1652056 and 214 more]; ITK [PMID 1374684, 1381348, 1652056, 2466336, 2833705, 7543144 and 147 more]; KRAS [PMID 1371879, 1377053, 1569084, 1708307, 1721591, 1898771 and 128 more]; MTOR [PMID 1652056, 7982920, 8052307, 9029085, 9307042, 9593664 and 27 more]; NFATC2 [PMID 1708307, 8125934, 8316840, 8903320, 9115251, 9398617 and 14 more]; NRAS [PMID 1371879, 1377053, 1379346, 1569084, 1708307, 1721591 and 136 more]; PDPK1 [PMID 1374684, 1381348, 1652056, 2466336, 2833705, 7543144 and 146 more]; PIK3CA [PMID 1652056, 7637810, 7982920, 8052307, 8086421, 8090789 and 32 more]; PRKCA [PMID 1708307, 8125934, 8316840, 8319594, 8486706, 8903320 and 22 more].
- PDGFRB changes the state of PRKCB, PRKCG [PMID 1708307, 8125934, 8316840, 8319594, 8903320, 9115251 and 16 more]; PRKCD [PMID 1708307, 7935392, 8125934, 8316840, 8319594, 8903320 and 20 more]; PRKCE [PMID 1708307, 7737351, 8125934, 8316840, 8319594, 8486706 and 20 more]; PRKCH [PMID 1708307, 8125934, 8316840, 8319594, 8903320, 9115251 and 14 more]; PRKCQ [PMID 1708307, 3919143, 8125934, 8316840, 8319594, 8903320 and 20 more]; PRRT2 [PMID 1708307, 8125934, 8316840, 8903320, 9115251, 9398617 and 15 more]; RAC1 [PMID 1374684, 1381348, 1652056, 2466336, 2833705, 7543144 and 254 more]; RASGRP1 [PMID 1708307, 8125934, 8316840, 8903320, 9115251, 9398617 and 15 more]; RASGRP2 [PMID 1708307, 8125934, 8316840, 8903320, 9115251, 9398617 and 15 more]; RRAS [PMID 1708307, 8125934, 8316840, 8903320, 9115251, 9228027 and 22 more]; SGK1 [PMID 1652056, 7982920, 8052307, 9029085, 9307042, 9593664 and 25 more]; SOS1 [PMID 1374684, 1381348, 1652056, 2466336, 2833705, 7543144 and 167 more]; TRPC3 [PMID 1708307, 8125934, 8316840, 8903320, 9115251, 9398617 and 14 more]; VAV2 [PMID 1374684, 1381348, 1652056, 2466336, 2833705, 7543144 and 155 more].
- PDPK1 changes the state of AKT1 [PMID 7637810, 8524413, 8617294, 8978681, 9065430, 9094314 and 1405 more].
- PGF changes the state of PIK3CA, PIK3R1 [PMID 7508938, 8223433, 9600074, 9632797, 10362354, 10585289 and 6 more]; PLCG1 [PMID 7513258, 9299537, 9681449, 10734310, 12761884].
- PIK3CA changes the state of ABI1 [PMID 1374684, 1381348, 1652056, 2466336, 2833705, 7543144 and 164 more]; ABI2, WASF1 [PMID 1374684, 1381348, 1652056, 2466336, 2833705, 7543144 and 152 more]; ADAP1 [PMID 1652056, 7982920, 8052307, 8744948, 9029085, 9307042 and 26 more]; AKT1 [PMID 1374684, 1381348, 1652056, 2466336, 2833705, 7543144 and 701 more]; AKT2 [PMID 1374684, 1381348, 1652056, 2466336, 2833705, 7543144 and 152 more]; AKT3 [PMID 1374684, 1381348, 1652056, 2466336, 2833705, 7543144 and 145 more]; APC, ARHGEF4 [PMID 1652056, 7982920, 8052307, 8744948, 9029085, 9307042 and 26 more]; ARAP3 [PMID 1652056, 7982920, 8052307, 8744948, 9029085, 9307042 and 26 more]; ARF6 [PMID 1652056, 7982920, 8052307, 8744948, 9029085, 9307042 and 40 more]; BRK1, CYFIP2, NCKAP1, WASF2 [PMID 1374684, 1381348, 1652056, 2466336, 2833705, 7543144 and 160 more]; BTK [PMID 1374684, 1381348, 1652056, 2466336, 2833705, 7543144 and 164 more]; CYTH1 [PMID 1652056, 7982920, 8052307, 8744948, 9029085, 9072969 and 27 more]; CYTH2 [PMID 1652056, 7982920, 8052307, 8744948, 9029085, 9072969 and 29 more]; CYTH3 [PMID 1652056, 7982920, 8052307, 8744948, 9029085, 9072969 and 30 more]; DOK1 [PMID 1652056, 7982920, 8052307, 8744948, 9029085, 9307042 and 27 more]; EPS8 [PMID 1652056, 7982920, 8052307, 8744948, 9029085, 9307042 and 31 more]; GAB1 [PMID 1374684, 1381348, 1652056, 2466336, 2833705, 7543144 and 148 more]; GSN [PMID 1652056, 7982920, 8052307, 8744948, 9029085, 9307042 and 25 more]; HRAS [PMID 1549362, 1652056, 2116237, 2121370, 2833817, 7637787 and 57 more]; ITK [PMID 1374684, 1381348, 1652056, 2466336, 2833705, 7543144 and 148 more]; MTOR [PMID 1652056, 7982920, 8052307, 8744948, 9029085, 9307042 and 29 more]; PDPK1 [PMID 1374684, 1381348, 1652056, 2466336, 2833705, 7543144 and 148 more]; RAC1 [PMID 1374684, 1381348, 1652056, 2466336, 2833705, 7543144 and 277 more]; SGK1 [PMID 1652056, 7982920, 8052307, 8744948, 9029085, 9307042 and 27 more]; SOS1 [PMID 1374684, 1381348, 1652056, 2466336, 2833705, 7543144 and 168 more]; VAV2 [PMID 1374684, 1381348, 1652056, 2466336, 2833705, 7543144 and 157 more].
- PIK3R1 changes the state of ABI1 [PMID 1372019, 1374684, 1381348, 1652056, 2466336, 2833705 and 169 more]; ABI2, WASF1 [PMID 1372019, 1374684, 1381348, 1652056, 2466336, 2833705 and 157 more]; ADAP1 [PMID 1652056, 7982920, 8052307, 8744948, 9029085, 9307042 and 26 more]; AKT1 [PMID 1372019, 1374684, 1381348, 1652056, 2466336, 2833705 and 1447 more]; AKT2 [PMID 1372019, 1374684, 1381348, 1652056, 2466336, 2833705 and 157 more]; AKT3 [PMID 1372019, 1374684, 1381348, 1652056, 2466336, 2833705 and 150 more]; APC, ARHGEF4 [PMID 1652056, 7982920, 8052307, 8744948, 9029085, 9307042 and 26 more]; ARAP3 [PMID 1652056, 7982920, 8052307, 8744948, 9029085, 9307042 and 26 more]; ARF6 [PMID 1652056, 7982920, 8052307, 8744948, 9029085, 9307042 and 40 more]; BRK1, CYFIP2, NCKAP1, WASF2 [PMID 1372019, 1374684, 1381348, 1652056, 2466336, 2833705 and 165 more]; BTK [PMID 1372019, 1374684, 1381348, 1652056, 2466336, 2833705 and 169 more]; CYTH1 [PMID 1652056, 7982920, 8052307, 8744948, 9029085, 9072969 and 27 more]; CYTH2 [PMID 1652056, 7982920, 8052307, 8744948, 9029085, 9072969 and 29 more]; CYTH3 [PMID 1652056, 7982920, 8052307, 8744948, 9029085, 9072969 and 30 more]; DOK1 [PMID 1652056, 7982920, 8052307, 8744948, 9029085, 9307042 and 27 more]; EPS8 [PMID 1652056, 7982920, 8052307, 8744948, 9029085, 9307042 and 31 more]; GAB1 [PMID 1372019, 1374684, 1381348, 1652056, 2466336, 2833705 and 153 more]; GSN, PIK3CA [PMID 1652056, 7982920, 8052307, 8744948, 9029085, 9307042 and 25 more]; HRAS [PMID 1549362, 1652056, 2116237, 2121370, 2833817, 7637787 and 57 more]; ITK [PMID 1372019, 1374684, 1381348, 1652056, 2466336, 2833705 and 153 more]; MTOR [PMID 1652056, 7982920, 8052307, 8744948, 9029085, 9307042 and 29 more]; PDPK1 [PMID 1372019, 1374684, 1381348, 1652056, 2466336, 2833705 and 153 more]; RAC1 [PMID 1372019, 1374684, 1381348, 1652056, 2466336, 2833705 and 351 more]; SGK1 [PMID 1652056, 7982920, 8052307, 8744948, 9029085, 9307042 and 27 more]; SOS1 [PMID 1372019, 1374684, 1381348, 1652056, 2466336, 2833705 and 173 more]; VAV2 [PMID 1372019, 1374684, 1381348, 1652056, 2466336, 2833705 and 162 more].
- Each of PLCB1, PLCB2, PLCB3 changes the state of ARFGAP1 [PMID 1319997, 1708307, 2558572, 3144974, 8125934, 8316840 and 21 more]; CALM1, CALM2, CALM3 [PMID 1319997, 1708307, 2558572, 3144974, 8125934, 8316840 and 23 more]; CHN2 [PMID 1319997, 1708307, 2558572, 3144974, 8125934, 8316840 and 21 more]; HRAS [PMID 1319997, 1379346, 1708307, 2558572, 3144974, 7637786 and 51 more]; KRAS [PMID 1319997, 1708307, 2558572, 3144974, 8125934, 8316840 and 23 more]; NFATC2 [PMID 1319997, 1708307, 2558572, 3144974, 8125934, 8316840 and 21 more]; NRAS [PMID 1319997, 1379346, 1708307, 2558572, 3144974, 8125934 and 31 more]; PRKCA [PMID 1319997, 1333955, 1374290, 1376928, 1599430, 1644792 and 68 more]; PRKCB [PMID 1319997, 1333955, 1374290, 1376928, 1599430, 1644792 and 60 more]; PRKCD [PMID 1319997, 1333955, 1374290, 1376928, 1599430, 1644792 and 69 more]; PRKCE [PMID 1319997, 1333955, 1374290, 1376928, 1599430, 1644792 and 60 more]; PRKCG [PMID 1319997, 1333955, 1374290, 1376928, 1599430, 1644792 and 51 more]; PRKCH [PMID 1319997, 1333955, 1374290, 1376928, 1599430, 1644792 and 48 more]; PRKCQ [PMID 1319997, 1333955, 1374290, 1376928, 1599430, 1644792 and 62 more]; PRRT2 [PMID 1319997, 1708307, 2558572, 3144974, 8125934, 8316840 and 22 more]; RASGRP1 [PMID 1319997, 1333955, 1374290, 1376928, 1599430, 1644792 and 63 more]; RASGRP2 [PMID 1319997, 1333955, 1374290, 1376928, 1599430, 1644792 and 57 more]; RRAS [PMID 1319997, 1708307, 2558572, 3144974, 8125934, 8316840 and 29 more]; TRPC3 [PMID 1319997, 1333955, 1374290, 1376928, 1599430, 1644792 and 58 more].
- PLCG1 changes the state of ARFGAP1 [PMID 1319997, 1708307, 2558572, 3144974, 8125934, 8316840 and 23 more]; CALM1, CALM2, CALM3 [PMID 1319997, 1708307, 2558572, 3144974, 8125934, 8316840 and 25 more]; CHN2 [PMID 1319997, 1708307, 2558572, 3144974, 8125934, 8316840 and 23 more]; HRAS [PMID 1319997, 1379346, 1708307, 2558572, 3144974, 7637786 and 53 more]; KRAS [PMID 1319997, 1708307, 2558572, 3144974, 8125934, 8316840 and 25 more]; NFATC2 [PMID 1319997, 1708307, 2558572, 3144974, 8125934, 8316840 and 23 more]; NRAS [PMID 1319997, 1379346, 1708307, 2558572, 3144974, 8125934 and 33 more]; PRKCA [PMID 1319997, 1333955, 1644792, 1708307, 2550068, 2558572 and 62 more]; PRKCB [PMID 1319997, 1333955, 1644792, 1708307, 2550068, 2558572 and 54 more]; PRKCD [PMID 1319997, 1333955, 1644792, 1708307, 2550068, 2558572 and 63 more]; PRKCE [PMID 1319997, 1333955, 1644792, 1708307, 2550068, 2558572 and 54 more]; PRKCG [PMID 1319997, 1333955, 1644792, 1708307, 2550068, 2558572 and 45 more]; PRKCH [PMID 1319997, 1333955, 1644792, 1708307, 2550068, 2558572 and 42 more]; PRKCQ [PMID 1319997, 1333955, 1644792, 1708307, 2550068, 2558572 and 56 more]; PRRT2 [PMID 1319997, 1708307, 2558572, 3144974, 8125934, 8316840 and 24 more]; RASGRP1 [PMID 1319997, 1333955, 1644792, 1708307, 2550068, 2558572 and 57 more]; RASGRP2 [PMID 1319997, 1333955, 1644792, 1708307, 2550068, 2558572 and 51 more]; RRAS [PMID 1319997, 1708307, 2558572, 3144974, 8125934, 8316840 and 31 more]; TRPC3 [PMID 1319997, 1333955, 1644792, 1708307, 2550068, 2558572 and 52 more].


Pathway: VEGFR1 specific signals